# two-component system, response regulator FlrC
KEGG ortholog K10943
Symbol: flrC, fleR, flaM

Pathways:
Two-component system (map02020)
Flagellar assembly (map02040)
Biofilm formation - Vibrio cholerae (map05111)

Functional classification:
KEGG Orthology (KO) > Brite Hierarchies > Protein families: signaling and cellular processes > Two-component system
KEGG Orthology (KO) > Brite Hierarchies > Protein families: signaling and cellular processes > Bacterial motility proteins
Two-component system > Other families > FlrB-FlrC (polar flagellar synthesis)
Bacterial motility proteins > Flagellar system > Flagellar assembly proteins > Others

Genes in model organisms:
Pseudomonas aeruginosa PAO1: fleR

Cross-references:
COG: COG2204
GO: 0000156

References:
Moisi M et al. A novel regulatory protein involved in motility of Vibrio cholerae. J Bacteriol 191:7027-38 (2009) doi:10.1128/JB.00948-09
Wilhelms M et al. Transcriptional hierarchy of Aeromonas hydrophila polar-flagellum genes. J Bacteriol 193:5179-90 (2011) doi:10.1128/JB.05355-11
Correa NE et al. Phosphorylation of the flagellar regulatory protein FlrC is necessary for Vibrio cholerae motility and enhanced colonization. Mol Microbiol 35:743-55 (2000) doi:10.1046/j.1365-2958.2000.01745.x
